methanol oxidation to formaldehyde IV

Source: MetaCyc pathway diagram

Identifier: PWY-5506

Processes:
1. 2 hydrogen peroxide => 2 H2O + O2
   catalysed by: catalase; KatE (needs or is activated by heme d) (inhibited by cyanide); catalase (peroxisomal); KatG; AdeD
2. MeOH + O2 => hydrogen peroxide + formaldehyde
   catalysed by: alcohol oxidase (needs or is activated by Cu2+ [peroxisome], FAD [peroxisome]) (inhibited by p-chloromercuribenzoate [peroxisome])
